a (2E,5R,7S)-5,7-dihydroxy-8-{2-[(2R,5R,6R)-2-hydroxy-5,6-dimethyl-4-methylideneoxan-2-yl]acetamido}-4,4-dimethyloct-2-enoyl-[PedF polyketide synthase] (cpd48869) in ModelSEED biochemistry

formula C34H57N4O14PR2S, charge 0; SMILES *[NH2+][C@@H](COP(=O)([O-])OCC(C)(C)[C@@H](O)C(=O)NCCC(=O)NCCSC(=O)/C=C/C(C)(C)[C@H](O)C[C@H](O)CNC(=O)C[C@@]1(O)CC(=C)[C@@H](C)[C@@H](C)O1)C(*)=O

MetaCyc PedF-intermediate-2

Formed in:
- 3 NADPH + 2 S-Adenosyl-L-methionine + 4 H+ + 3 a malonyl-[PedD acyl-carrier protein] + a 2-{2-[(2R,5R,6R)-2-hydroxy-5,6-dimethyl-4-methylideneoxan-2-yl]acetamido}acetyl-[PedF polyketide synthase] <=> H2O + 3 NADP + 3 CO2 + 2 S-Adenosyl-homocysteine + 3 a holo [PedD acyl-carrier protein] + a (2E,5R,7S)-5,7-dihydroxy-8-{2-[(2R,5R,6R)-2-hydroxy-5,6-dimethyl-4-methylideneoxan-2-yl]acetamido}-4,4-dimethyloct-2-enoyl-[PedF polyketide synthase] (rxn57597)
Consumed in:
- NADPH + 2 H+ + a malonyl-[PedD acyl-carrier protein] + a (2E,5R,7S)-5,7-dihydroxy-8-{2-[(2R,5R,6R)-2-hydroxy-5,6-dimethyl-4-methylideneoxan-2-yl]acetamido}-4,4-dimethyloct-2-enoyl-[PedF polyketide synthase] <=> NADP + CO2 + a holo [PedD acyl-carrier protein] + a (3S)-3-hydroxy-4-[(4R,6S)-4-hydroxy-6-({2-[(2R,5R,6R)-2-hydroxy-5,6-dimethyl-4-methylideneoxan-2-yl]acetamido}methyl)-3,3-dimethyloxan-2-yl]butanoyl-[PedF polyketide synthase] (rxn57877)